Regulator: BCR-Dl
Type: complex
Organism: Homo sapiens
Identifier: SIGNOR-C436
Members: Immunoglobulin delta heavy chain, Immunoglobulin lambda-1 light chain, CD79A, CD79B

Targets:
- BCR-Dl (complex) up-regulates the activity of SYK by binding. PMID 32323266